MNXR169029: reaction in the MetaNetX namespace

Reaction: reduced [NADPH--hemoprotein reductase] + 17beta-estradiol + O2 = oxidized [NADPH--hemoprotein reductase] + 7alpha-hydroxy-17beta-estradiol + H2O
Not balanced or not checked.
Compounds:
- reduced [NADPH--hemoprotein reductase] (MNXM1090405; rheaG:11964)
- 17beta-estradiol (MNXM733896; chebi:16469), C18H24O2, charge 0, SMILES C[C@]12CC[C@@H]3C4=CC=C(O)C=C4CC[C@H]3[C@@H]1CC[C@@H]2O
- O2 (MNXM735438; chebi:15379), O2, charge 0, SMILES O=O
- oxidized [NADPH--hemoprotein reductase] (MNXM1090406; rheaG:11965)
- 7alpha-hydroxy-17beta-estradiol (MNXM151581; chebi:87598), C18H24O3, charge 0, SMILES C[C@]12CC[C@@H]3C4=CC=C(O)C=C4C[C@@H](O)[C@H]3[C@@H]1CC[C@@H]2O
- H2O (WATER; mnx:WATER), H2O, charge 0, SMILES [H]O[H]

The same reaction in each source database:
- Rhea 47288: 17beta-estradiol + reduced [NADPH--hemoprotein reductase] + O2 = 7alpha-hydroxy-17beta-estradiol + oxidized [NADPH--hemoprotein reductase] + H2O + H(+)
